1,4-dihydroxy-2-naphthoate biosynthesis in Paenarthrobacter aurescens (strain TC1)

Class: Quinol/quinone metabolism

Sub-pathway: 1,4-dihydroxy-2-naphthoate from chorismate
Step 2 of 7: 2-succinyl-5-enolpyruvyl-6-hydroxy-3-cyclohexene-1-carboxylate synthase, gene menD (AAur_3107), UniProt A1R996, EC 2.2.1.9
  isochorismate + 2-oxoglutarate + H(+) = 5-enolpyruvoyl-6-hydroxy-2-succinyl-cyclohex-3-ene-1-carboxylate + CO2 [RHEA:25593]
  Cofactors: Mg(2+), Mn(2+), thiamine diphosphate
  Function: Catalyzes the thiamine diphosphate-dependent decarboxylation of 2-oxoglutarate and the subsequent addition of the resulting succinic semialdehyde-thiamine pyrophosphate anion to isochorismate to yield 2-succinyl-5-enolpyruvyl-6-hydroxy-3-cyclohexene-1-carboxylate (SEPHCHC).
  Evidence for the pathway: by sequence model
